JAK3
Organism: Homo sapiens
Modification: phosphorylation
Protein name: Tyrosine-protein kinase JAK3

Substrates and sites (the sources may list a subunit or partner of the modifying enzyme):
1. CTNNB1: Tyr30 [PhosphoSite, REACH, SIGNOR, Sparser; PMID 28821617]; Tyr64 [PhosphoSite, REACH, SIGNOR, Sparser; PMID 28821617]; Tyr86 [PhosphoSite, REACH, SIGNOR, Sparser; PMID 28821617]
2. ELAVL1: Tyr63 [PhosphoSite, REACH; PMID 24106086]; Tyr68 [PhosphoSite, REACH; PMID 24106086]; Tyr200 [HPRD, PhosphoSite, REACH, RLIMS-P, Sparser; PMID 24106086]
3. EZH2: Tyr244 [PhosphoSite, REACH, SIGNOR, Sparser; PMID 28868240, 29556394, 33327550]
4. JAK1: Tyr1034 [HPRD, KEA, PhosphoSite, SIGNOR, phosphoELM; PMID 12559972, 19901323]; Tyr1035 [HPRD, KEA, PhosphoSite, SIGNOR, phosphoELM; PMID 12559972, 19901323]
5. JAK2: Tyr1008 [KEA; PMID 11593427, 15793561, 15923602, 16705159, 16705160, 9111318]
6. JAK3: Thr8 [KEA; PMID 17203969]; Tyr785 [HPRD, KEA, PhosphoSite, SIGNOR, phosphoELM; PMID 15121872, 15592455, 18250158]; Tyr904 [KEA, PhosphoSite, SIGNOR; PMID 18250158]; Tyr939 [KEA, PhosphoSite, SIGNOR; PMID 18250158]; Tyr980 [HPRD, KEA, PhosphoSite, SIGNOR, phosphoELM; PMID 19901323, 9391116]; Tyr981 [HPRD, KEA, PhosphoSite, RLIMS-P, SIGNOR, phosphoELM; PMID 19901323, 9391116]
7. NFATC1: Tyr371 [PhosphoSite, SIGNOR; PMID 23263556]
8. PLD2: Tyr415 [PhosphoSite, REACH, RLIMS-P, SIGNOR, Sparser; PMID 20176813, 21414324, 33368247]
9. SHC1: Tyr410 [PhosphoSite]; Tyr448 [PhosphoSite]
10. SIGLEC10: Tyr597 [KEA, PhosphoSite, SIGNOR, phosphoELM; PMID 11733002]; Tyr667 [KEA, PhosphoSite, SIGNOR, phosphoELM; PMID 11733002]; Tyr691 [KEA, PhosphoSite, SIGNOR, phosphoELM; PMID 11733002]
11. STAT1: Tyr701 [HPRD, PhosphoSite, phosphoELM]
12. STAT5A: Tyr694 [HPRD, PhosphoSite, SIGNOR, phosphoELM; PMID 18250158, 19088846]